# Vcam1
Organism: Mus musculus
Protein name: Vascular cell adhesion protein 1

Receptors in cell-cell communication lists:
1. Itga4 (Integrin alpha-4): listed by Cain 2020, CellTalkDB, ConnectomeDB2025, NicheNet v1, Skelly 2018; inferred from the human pair; PMID 7539925, 7527054, 24755217, 11751331, 29789438, 9235944
2. Itga9 (Integrin alpha-9): listed by Cain 2020, CellTalkDB, ConnectomeDB2025, NicheNet v1, Skelly 2018; inferred from the human pair; predicted; PMID 9565552, 10209034
3. Itgb1 (Integrin beta-1): listed by Cain 2020, CellTalkDB, ConnectomeDB2025, NicheNet v1, Skelly 2018; inferred from the human pair; PMID 30024857, 11751331, 1689216, 9235944
4. Itgb2 (Integrin beta-2): listed by Cain 2020, CellTalkDB, ConnectomeDB2025, NicheNet v1, Skelly 2018; inferred from the human pair; PMID 10438935
5. Itgb7 (Integrin beta-7): listed by Cain 2020, CellTalkDB, ConnectomeDB2025, NicheNet v1, Skelly 2018; PMID 9541595, 29789438, 20201059, 12682249, 7687523
6. Itgad (Integrin alpha-D): listed by Cain 2020, ConnectomeDB2025, Ding 2016, NicheNet v1; inferred from the human pair; PMID 10438935
7. Itga4+Itgb1: listed by Baccin 2020, LIANA mouse consensus; membrane ligand; curators' verdict: correct; PMID 16988024
8. Itga4+Itgb7: listed by Baccin 2020, LIANA mouse consensus; membrane ligand; curators' verdict: correct; PMID 16988024
9. Itga9+Itgb1: listed by Baccin 2020, LIANA mouse consensus; membrane ligand; curators' verdict: correct; PMID 16988024
10. Itgad+Itgb2: listed by CellChatDB v2, LIANA mouse consensus; VCAM signalling; cell-cell contact; PMID 9525279
11. Fas (Tumor necrosis factor receptor superfamily member 6): listed by NicheNet v1; predicted
12. Gp1bb (Platelet glycoprotein Ib beta chain): listed by NicheNet v1; predicted
13. Igf2r (Cation-independent mannose-6-phosphate receptor): listed by NicheNet v1; predicted
14. Itga5 (Integrin alpha-5): listed by NicheNet v1; predicted
15. ItgaD+Itgb2: listed by Baccin 2020; membrane ligand; curators' verdict: correct; PMID 16988024
16. Rpsa (Small ribosomal subunit protein uS2): listed by NicheNet v1; predicted
17. Tfrc (Transferrin receptor protein 1): listed by NicheNet v1; predicted